Organism: Bordetella petrii (strain ATCC BAA-461 / DSM 12804 / CCUG 43448 / CIP 107267 / Se-1111R)

Sub-pathway: CoA from (R)-pantothenate
Step 1 of 5: Type III pantothenate kinase, gene coaX (Bpet4810), UniProt A9IH79, EC 2.7.1.33
  (R)-pantothenate + ATP = (R)-4'-phosphopantothenate + ADP + H(+) [RHEA:16373]
  Cofactors: NH4(+), K(+)
  Location: Cytoplasm
  Function: Catalyzes the phosphorylation of pantothenate (Pan), the first step in CoA biosynthesis.
  Evidence for the pathway: by sequence model
Step 4 of 5: Phosphopantetheine adenylyltransferase, gene coaD (Bpet3973), UniProt A9I6L9, EC 2.7.7.3
  (R)-4'-phosphopantetheine + ATP + H(+) = 3'-dephospho-CoA + diphosphate [RHEA:19801]
  Cofactors: Mg(2+)
  Location: Cytoplasm
  Function: Reversibly transfers an adenylyl group from ATP to 4'-phosphopantetheine, yielding dephospho-CoA (dPCoA) and pyrophosphate.
  Evidence for the pathway: by sequence model

Pathway: coenzyme A biosynthesis (cofactor biosynthesis) in Bordetella petrii (strain ATCC BAA-461 / DSM 12804 / CCUG 43448 / CIP 107267 / Se-1111R).
